RTC6 (SGD:S000007224)
GO-CAM causal activity model. Organism: Saccharomyces cerevisiae S288C.

Annotated activities:
- RTC6 acts in ribosome biogenesis [mutant phenotype: PMID 20691087]
- RTC6 acts in mitochondrial translation [sequence alignment: PMID 12392552]
- RTC6 has structural constituent of ribosome [sequence alignment: PMID 12392552]
- RTC6 has zinc ion binding [automatically integrated combinatorial, direct assay: PMID 30358795, PMID 38493895]
Other statements:
- RTC6 (part of mitochondrial large ribosomal subunit) [sequence alignment: PMID 12392552]